MNXR179033: TRANS-RXNAVI-27627.ce

Reaction: PMF (MNXM01) [side 1] + Cu (MNXM731172) [side 1] = PMF (MNXM01) [side 2] + Cu (MNXM731172) [side 2]
Mass and charge balanced. Transport between compartments.

The same reaction in each source database:
- ModelSEED rxn29848 (TRANS-RXNAVI-27627.ce): H+ [outside] + Cu [outside] = H+ [inside] + Cu [inside]
